Fkbp3 (FK506 binding protein 3)
Mus musculus, PhosphoSitePlus regulatory sites

Protein type: EC 5.2.1.8; Isomerase
UniProt: Q62446

Modified sites with a known effect (1):
- S163 phosphorylation: KKNAKPLsFKVGVGK | domain FKBP_C | process: cell cycle regulation | PMID 33553183
